A KEGG ortholog group

Pathways
  Two-component system (map02020)

Functional classification
  KEGG Orthology (KO) > Brite Hierarchies > Protein families: signaling and cellular processes > Two-component system
  Two-component system > NarL family > YdfH-YdfI

Name of this ortholog: two-component system, NarL family, response regulator YdfI
KEGG ortholog K11624
Symbol: ydfI

Genes in model organisms
  Bacillus subtilis subsp. subtilis 168: ydfI

Cross-references
  COG: COG2197
  GO: 0000156

References
  Serizawa M and Sekiguchi J. The Bacillus subtilis YdfHI two-component system regulates the transcription of ydfJ, a member of the RND superfamily. Microbiology 151:1769-78 (2005) PMID:15941986 [Bacillus]
